Curated lipid reactions of one Escherichia coli K-12 enzyme (SwissLipids):

1. 1 H2O + 1 (2Z,4E)-2-hydroxy-6-oxonona-2,4-dienedioate => 1 H+ + 1 (2Z)-2-hydroxypenta-2,4-dienoate + 1 Succinate (RHEA:34188)

Name of this entry: mhpC (2-hydroxy-6-oxononadienedioate/2-hydroxy-6-oxononatrienedioate hydrolase, P77044), Escherichia coli K-12.